Tof1p/Mrc1p/Csm3p complex
Organism: Saccharomyces cerevisiae S288C
Source: CYC2008 curated catalogue

Subunits:
1. CSM3
2. MRC1
3. TOF1

Method: Affinity Capture-MS
References: PMID 15755447